Enzyme: alpha,alpha-trehalose-phosphate synthase (UDP-forming)
EC 2.4.1.15
Class: Transferases > Glycosyltransferases > Hexosyltransferases
Systematic name: UDP-alpha-D-glucose:D-glucose-6-phosphate 1-alpha-D-glucosyltransferase (configuration-retaining)
Also called: UDP-glucose---glucose-phosphate glucosyltransferase; trehalosephosphate-UDP glucosyltransferase; UDP-glucose-glucose-phosphate glucosyltransferase; alpha,alpha-trehalose phosphate synthase (UDP-forming); phosphotrehalose-uridine diphosphate transglucosylase; trehalose 6-phosphate synthase; trehalose 6-phosphate synthetase; trehalose phosphate synthase; trehalose phosphate synthetase; trehalose phosphate-uridine diphosphate glucosyltransferase; trehalose-P synthetase; transglucosylase; uridine diphosphoglucose phosphate glucosyltransferase; UDP-glucose:D-glucose-6-phosphate 1-alpha-D-glucosyltransferase

[Reaction]
  UDP-alpha-D-glucose + D-glucose 6-phosphate = UDP + alpha,alpha-trehalose 6-phosphate

[Reactions in KEGG]
  UDP-glucose + D-Glucose 6-phosphate <=> UDP + alpha,alpha'-Trehalose 6-phosphate (R00836)
  UDP-glucose + alpha-D-Glucose 6-phosphate <=> UDP + alpha,alpha'-Trehalose 6-phosphate (R02737)
  UDP-D-glucose + D-Glucose 6-phosphate <=> UDP + Trehalose 6-phosphate (R06043)
  UDP-D-glucose + alpha-D-Glucose 6-phosphate <=> UDP + Trehalose 6-phosphate (R06226)

[Substrates]
  UDP-alpha-D-glucose; D-glucose 6-phosphate

[Products]
  UDP; alpha,alpha'-trehalose 6-phosphate

[Pathways]
  Starch and sucrose metabolism (map00500)
  Metabolic pathways (map01100)
  Biosynthesis of secondary metabolites (map01110)

[Comment]
  See also EC 2.4.1.36 [alpha,alpha-trehalose-phosphate synthase (GDP-forming)].

[Orthologs]
  trehalose 6-phosphate synthase/phosphatase (TPS, K16055): budding yeast TPS2; Arabidopsis TPS7, TPS2, TPS3, TPS9, TPS10, ATTPS6, TPS8, TPS1, TPS11, TPS5, TPS4
  trehalose 6-phosphate synthase (otsA, K00697): budding yeast TPS1; E. coli otsA

[History]
  EC 2.4.1.15 created 1961

[References]
  CABIB E and LELOIR LF. The biosynthesis of trehalose phosphate. J Biol Chem 231:259-75 (1958) PMID:13538966
  CANDY DJ and KILBY BA. The biosynthesis of trehalose in the locust fat body. Biochem J 78:531-6 (1961) PMID:13690400
  LORNITZO FA and GOLDMAN DS. PURIFICATION AND PROPERTIES OF THE TRANSGLUCOSYLASE INHIBITOR OF MYCOBACTERIUM TUBERCULOSIS. J Biol Chem 239:2730-4 (1964) PMID:14216421
  MURPHY TA and WYATT GR. THE ENZYMES OF GLYCOGEN AND TREHALOSE SYNTHESIS IN SILK MOTH FAT BODY. J Biol Chem 240:1500-8 (1965) PMID:14285483
